Thiotepa type ethylene imine
KEGG drug group DG01722

Class
* Antineoplastic
* DG01677  Alkylating agent
* DG01723  Ethylene imine

Members
* D00583  Thiotepa (JAN/USP/INN)  <JP/US>
* D03036  Azetepa (USAN/INN)
* D03090  Benzodepa (USAN/INN)
* D05018  Meturedepa (USAN/INN)
* D06266  Uredepa (USAN/INN)
